Target: LRRTM4
Organism: Homo sapiens
Identifier: Q86VH4
Protein name: Leucine-rich repeat transmembrane neuronal protein 4

Regulation collected from pathway and interaction resources:
- NRXN1 (Neurexin-1) acts on LRRTM4 [CellChatDB, CellPhoneDB; PMID 20064387, 20064388, 20519524]
- NRXN1 (Neurexin-1-beta) acts on LRRTM4 [CellChatDB, CellPhoneDB; PMID 20064387, 20064388, 20519524]
- NRXN2 (Neurexin-2) acts on LRRTM4 [CellChatDB, CellPhoneDB; PMID 20064387, 20064388, 20519524]
- NRXN2 (Neurexin-2-beta) acts on LRRTM4 [CellChatDB, CellPhoneDB; PMID 20064387, 20064388, 20519524]
- NRXN3 (Neurexin-3-beta) acts on LRRTM4 [CellChatDB, CellPhoneDB; PMID 20064387, 20064388, 20519524]
- NRXN3 (Neurexin-3) acts on LRRTM4 [CellChatDB, CellPhoneDB; PMID 20064387, 20064388, 20519524]
- LRRC4C (Leucine-rich repeat-containing protein 4C) acts on LRRTM4 [Cellinker; PMID 32589946]
- PTPRS (Receptor-type tyrosine-protein phosphatase S) acts on LRRTM4 [CellChatDB; PMID 31995730]

Intercellular roles and location: adhesion, cell adhesion, cell surface, cell surface ligand, extracellular, intracellular, plasma membrane, plasma membrane transmembrane, receptor, transmembrane, transmembrane predicted